FYN: innate immunity interactions
Curated in InnateDB. Organism: Homo sapiens.

- CD300LB interacts with FYN (physical association; FYN as enzyme, CD300LB as enzyme target). enzymatic study, PMID 16920917
- Complex of 5 interactors (physical association; CSF2RB dna). anti bait coimmunoprecipitation, eosinophil, peripheral blood, PMID 18322230
- FYN interacts with FASLG (physical association). pull down, lymphocyte, chronic myeloid leukemia cell line, PMID 11741599; proximity ligation assay, PMID 25241761
- FYN interacts with NPHS1 (physical association). affinity chromatography technology, PMID 12846735; affinity chromatography technology, PMID 12668668; pull down, epithelial cell, embryonic kidney cell line, PMID 15634346
- FYN physically interacts with Stat3 (physical interaction). gst pull down, epithelial cell, ovary, PMID 12244095
- IL7R interacts with FYN (physical association). anti bait coimmunoprecipitation, pre-B cell, PMID 7515933; affinity chromatography technology, PMID 7515933
- Phosphorylation of IFITM3 by FYN (phosphorylation reaction; FYN as enzyme, IFITM3 as enzyme target). phosphotransferase assay, fibroblast, embryo, PMID 24627473
- Phosphorylation of Ifitm3 by FYN (phosphorylation reaction; FYN as enzyme, Ifitm3 as enzyme target). phosphotransferase assay, fibroblast, embryo, PMID 24627473
- RUNX3 interacts with FYN (physical association). anti tag coimmunoprecipitation, epithelial cell, embryonic kidney cell line, PMID 20100835
- SH3KBP1 interacts with FYN (physical association). anti tag coimmunoprecipitation, T cell, T-lymphoblastic leukemia cell line, PMID 15707590; affinity chromatography technology, PMID 15707590
- SYK physically interacts with FYN (physical interaction). gst pull down, platelet, blood, PMID 10477689; pull down, PMID 9535867